a C21-steroid (cpd40100) in ModelSEED biochemistry

formula C21H36, charge 0; SMILES CCC1CCC2C3CCC4CCCCC4(C)C3CCC12C; InChIKey JWMFYGXQPXQEEM-UHFFFAOYSA-N

Synonyms: pregnane

MetaCyc CPD-25277; ChEBI 61313

Consumed in:
- O2 + a C21-steroid + reduced [NADPH--hemoprotein reductase] <=> H2O + H+ + a 21-hydroxy-C21-steroid + oxidized [NADPH--hemoprotein reductase] (rxn55905)
- O2 + a C21-steroid + reduced [NADPH--hemoprotein reductase] <=> H2O + H+ + a 17alpha-hydroxy-C21-steroid + oxidized [NADPH--hemoprotein reductase] (rxn55940)